NFE2
Organism: Homo sapiens
Identifier: Q16621
Protein name: Transcription factor NF-E2 45 kDa subunit

Regulation collected from pathway and interaction resources:
ITCH (E3 ubiquitin-protein ligase Itchy homolog) inhibits NFE2 [HINT, InnateDB, Lit-BM-17, SIGNOR; PMID 11318614, 18718448]
MAPK8 (Mitogen-activated protein kinase 8) inhibits NFE2 [InnateDB, PhosphoSite, SIGNOR, iPTMnet; PMID 19966288]
PEX14 (Peroxisomal membrane protein PEX14) inhibits NFE2 [HPRD, Wang; PMID 11863372]
Signalling regulators without a cited paper, each inhibits NFE2: IL4 [Wang]
GATA1 (Erythroid transcription factor) induces transcription of NFE2 [ARACNe-GTEx, DoRothEA-A, ENCODE-proximal, HOCOMOCO, HTRI, HTRIdb, TRRUST, DoRothEA confidence A; PMID 16648487, 20564185]
GATA2 (Endothelial transcription factor GATA-2) induces transcription of NFE2 [ENCODE-proximal, NTNU.Curated; PMID 16763211]
LDB1 (LIM domain-binding protein 1) induces transcription of NFE2 [NTNU.Curated; PMID 16763211]
LMO2 (Rhombotin-2) induces transcription of NFE2 [ExTRI, NTNU.Curated; PMID 16763211]
MYC (Myc proto-oncogene protein) represses transcription of NFE2 [TRRUST, DoRothEA confidence D; PMID 18838534]
RUNX1 (Runt-related transcription factor 1) induces transcription of NFE2 [ExTRI, Pavlidis2021; PMID 20339092]
TAL1 (T-cell acute lymphocytic leukemia protein 1) induces transcription of NFE2 [ENCODE-proximal, ExTRI, NTNU.Curated, Pavlidis2021; PMID 16763211]
TCF3 (Transcription factor E2-alpha) induces transcription of NFE2 [NTNU.Curated; PMID 16763211]
TFCP2 (Alpha-globin transcription factor CP2) induces transcription of NFE2 [HTRI, HTRIdb, DoRothEA confidence D; PMID 16648487]
Small molecules without a cited paper, each acts on NFE2: 36314 [CancerDrugsDB]
Phosphorylation at Ser157 by MAPK8 [PhosphoSite, SIGNOR; PMID 19966288]
Phosphorylation at Ser346 by MAPK8 [PhosphoSite]
Binding partners, no direction known: MAFG [HINT, HPRD, SPIKE; PMID 20102225, 9150357, 9166829, 16189514]; MAFK [HINT, HPRD; PMID 8355703, 9150357]; NFE2 [HINT, IntAct, Lit-BM-17; PMID 11154691, 20102225, 23661758]; NFE2L2 [HPRD, SPIKE; PMID 12805554, 16189514]; PHYHIP [HPRD, SPIKE; PMID 16169070]; YAP1 [HPRD, Lit-BM-17; PMID 9305852]

Intercellular roles and location: intracellular